Smolen2004_CircClock (BioModels BIOMD0000000034)

Organism: Drosophila melanogaster
Publication: PMID 15111397
Annotated as: KEGG dme04710, GO:0042752

No inititial conditions are specified in the paper. Because there is a basal rate of transcription for each gene, it doesn't matter much. With the agreement of Paul Smolen, I put all the initial concentration at 0.001 nanomoles. N Le Novère.

Compartments: cytoplasm (size 1) GO:0005737; nucleus (size 1) GO:0005634

Species
- P0nuc: symbol species_0000001; in nucleus; initial 0.001; UniProt P07663 per
- P1nuc: symbol species_0000002; in nucleus; initial 0.001; UniProt P07663 per
- P2nuc: symbol species_0000003; in nucleus; initial 0.001; UniProt P07663 per
- P0cyt: symbol species_0000004; in cytoplasm; initial 0.001; UniProt P07663 per
- P1cyt: symbol species_0000005; in cytoplasm; initial 0.001; UniProt P07663 per
- P2cyt: symbol species_0000006; in cytoplasm; initial 0.001; UniProt P07663 per
- VRI: symbol species_0000007; in nucleus; initial 0.001; UniProt O18660
- CLK: symbol species_0000008; in nucleus; initial 0.001; UniProt O61735 Clk; UniProt P07663 per
- PDP: symbol species_0000009; in nucleus; initial 0.001; UniProt Q9TVS7

Reactions
1. Per production: (nothing) => P0cyt
   rate = compartment_0000002 * (parameter_0000027 * parameter_0000021 + parameter_0000031)
   GO:0006412, GO:0006351
2. Vri production: (nothing) => VRI
   rate = compartment_0000001 * (parameter_0000028 * parameter_0000020 + parameter_0000032)
   GO:0006412, GO:0006351
3. Pdp production: (nothing) => PDP
   rate = compartment_0000001 * delay(parameter_0000029 * parameter_0000022 + parameter_0000034, parameter_0000039)
   GO:0006412, GO:0006351
4. Clk production: (nothing) => CLK
   modifiers: PDP (raises the rate), VRI
   rate = compartment_0000001 * (parameter_0000030 * species_0000009^2 / (species_0000009^2 + parameter_0000010^2) * parameter_0000008^2 / (species_0000007^2 + parameter_0000008^2) + parameter_0000033)
   GO:0006412, GO:0006351
5. Clk specific degradation: CLK => (nothing)
   rate = compartment_0000001 * parameter_0000036 * species_0000008
   GO:0030163
6. Pdp specific degradation: PDP => (nothing)
   rate = compartment_0000001 * parameter_0000038 * species_0000009
   GO:0030163
7. Vri specific degradation: VRI => (nothing)
   rate = compartment_0000001 * parameter_0000037 * species_0000007
   GO:0030163
8. first cytoplasmic Per phosphorylation: P0cyt => P1cyt
   rate = compartment_0000002 * parameter_0000040 * species_0000004 / (parameter_0000041 + species_0000004)
   EC 2.7.1.37, GO:0006468
9. second cytoplasmic Per phosphorylation: P1cyt => P2cyt
   rate = compartment_0000002 * parameter_0000040 * species_0000005 / (parameter_0000041 + species_0000005)
   EC 2.7.1.37, GO:0006468
10. Per nuclear transport: P2cyt => P0nuc
   rate = compartment_0000002 * parameter_0000044 * species_0000006 / (parameter_0000045 + species_0000006)
   GO:0006606
11. first nuclear Per phosphorylation: P0nuc => P1nuc
   rate = compartment_0000001 * parameter_0000042 * species_0000001 / (parameter_0000043 + species_0000001)
   EC 2.7.1.37, GO:0006468
12. second nuclear Rer phosphorylation: P1nuc => P2nuc
   rate = compartment_0000001 * parameter_0000042 * species_0000002 / (parameter_0000043 + species_0000002)
   EC 2.7.1.37, GO:0006468
13. Per specific degradation: P2nuc => (nothing)
   rate = compartment_0000001 * parameter_0000046 * species_0000003 / (parameter_0000047 + species_0000003)
   GO:0030163
14. Clk aspecific degradation: CLK => (nothing)
   rate = compartment_0000001 * parameter_0000048 * species_0000008
   GO:0030163
15. Pdp aspecific degradation: PDP => (nothing)
   rate = compartment_0000001 * parameter_0000048 * species_0000009
   GO:0030163
16. Vri aspecific degradation: VRI => (nothing)
   rate = compartment_0000001 * parameter_0000048 * species_0000007
   GO:0030163
17. Per_cyt aspecific degradation: P0cyt => (nothing)
   rate = compartment_0000002 * parameter_0000048 * species_0000004
   GO:0030163
18. Per-P_cyt aspecific degradation: P1cyt => (nothing)
   rate = compartment_0000002 * parameter_0000048 * species_0000005
   GO:0030163
19. Per-PP_cyt aspecific degradation: P2cyt => (nothing)
   rate = compartment_0000002 * parameter_0000048 * species_0000006
   GO:0030163
20. Per_nuc aspecific degradation: P0nuc => (nothing)
   rate = compartment_0000001 * parameter_0000048 * species_0000001
   GO:0030163
21. Per-P_nuc aspecific degradation: P1nuc => (nothing)
   rate = compartment_0000001 * parameter_0000048 * species_0000002
   GO:0030163
22. Per-PP_nuc aspecific degradation: P2nuc => (nothing)
   rate = compartment_0000001 * parameter_0000048 * species_0000003
   GO:0030163

Rules and equations
- d(parameter_0000001)/dt = parameter_0000017 * species_0000008 / (species_0000008 + parameter_0000011) * parameter_0000005 / (parameter_0000005 + species_0000001 + species_0000002 + species_0000003) * (1 - parameter_0000001) - parameter_0000014 * parameter_0000001
- d(parameter_0000002)/dt = parameter_0000018 * species_0000008 / (species_0000008 + parameter_0000012) * parameter_0000006 / (parameter_0000006 + species_0000001 + species_0000002 + species_0000003) * (1 - parameter_0000002) - parameter_0000015 * parameter_0000002
- d(parameter_0000003)/dt = parameter_0000019 * species_0000008 / (species_0000008 + parameter_0000013) * parameter_0000007 / (parameter_0000007 + species_0000001 + species_0000002 + species_0000003) * (1 - parameter_0000003) - parameter_0000016 * parameter_0000003
- d(parameter_0000020)/dt = (parameter_0000001^parameter_0000026 - parameter_0000020) / parameter_0000023
- d(parameter_0000021)/dt = (parameter_0000002^parameter_0000026 - parameter_0000021) / parameter_0000024
- d(parameter_0000022)/dt = (parameter_0000003^parameter_0000026 - parameter_0000022) / parameter_0000025

Parameters
parameter_0000001 (ACvri) = 0; parameter_0000002 (ACper) = 0; parameter_0000003 (ACpdp) = 0; parameter_0000005 (Kpv) = 0.2; parameter_0000006 (Kpp) = 0.24; parameter_0000007 (Kppd) = 0.1; parameter_0000008 (Kvc) = 0.54; parameter_0000010 (Kpdc) = 0.54; parameter_0000011 (Kcv) = 0.083; parameter_0000012 (Kcp) = 0.134; parameter_0000013 (Kcpd) = 0.248; parameter_0000014 (Kvdeac) = 0.2124
parameter_0000015 (Kpdeac) = 0.2124; parameter_0000016 (Kpddeac) = 0.2124; parameter_0000017 (Fv) = 1.062; parameter_0000018 (Fp) = 1.062; parameter_0000019 (Fpd) = 1.062; parameter_0000020 (OPvri) = 0; parameter_0000021 (OPper) = 0; parameter_0000022 (OPpdp) = 0; parameter_0000023 (Tvriop) = 2.8249; parameter_0000024 (Tperop) = 2.8249; parameter_0000025 (Tpdpop) = 2.8249; parameter_0000026 (N) = 5
parameter_0000027 (Vper) = 10.62; parameter_0000028 (Vvri) = 76.464; parameter_0000029 (Vpdp) = 344.09; parameter_0000030 (Vclk) = 1.062; parameter_0000031 (Rpbas) = 0.02124; parameter_0000032 (Rvbas) = 0.19116; parameter_0000033 (Rcbas) = 0.001062; parameter_0000034 (Rpdbas) = 0.38232; parameter_0000036 (Vdclk) = 0.2124; parameter_0000037 (vdvri) = 0.7434; parameter_0000038 (vdpdp) = 0.6903; parameter_0000039 (Tdelay) = 2.8249
parameter_0000040 (Vpcyt) = 1.6992; parameter_0000041 (Kpcyt) = 0.25; parameter_0000042 (Vpnuc) = 0.3186; parameter_0000043 (Kpnuc) = 0.001; parameter_0000044 (Vtrans) = 1.6992; parameter_0000045 (Ktrans) = 0.25; parameter_0000046 (Vdegp) = 5.31; parameter_0000047 (Kdegp) = 0.01; parameter_0000048 (kd) = 0.00531